Reaction: 4-hydroxy-2-oxopentanoic acid = 2-hydroxypenta-2,4-dienoic acid + H2O
Mass and charge balanced.

The same reaction in each source database:
- BiGG: 4-Hydroxy-2-oxopentanoate = H2O H2O + 2-Oxopent-4-enoate
- VMH: Water + 2-Oxopent-4-enoate => 4-Hydroxy-2-oxopentanoate

Names: 2-oxopent-4-enoate hydratase
EC numbers: 4.2.1.80 (2-oxopent-4-enoate hydratase)
Source identifiers: BiGG OP4ENH, VMH OP4ENH
MetaNetX MNXR126136
